N-acetyldopamine
Oryctolagus cuniculus, Comparative Toxicogenomics Database, MeSH C006374

N-acetyldopamine binds to protein:
- MTHFS (PMID 17055997)
